# HAP1 transcriptional repressor complex, SSA1 variant
Organism: Saccharomyces cerevisiae S288C
Complex Portal accession: CPX-1882
Also called: HAP1-PSP71-MAS1-SRO9 complex; High-molecular-weight complex; HMC
Assembly: Heteroundecamer

Represses the transcriptional activity of HAP1 in the absence of haem. When haem concentration increases, haem enhances the interaction of Hsp90 with HAP1 and binds to AP1, causing conformational changes in the multi-chaperone-HAP1 complex and leading to HAP1 activation.

Gene Ontology: negative regulation of transcription, DNA-templated (GO:0045892); response to oxygen levels (GO:0070482); nucleus (GO:0005634); transcription repressor complex (GO:0017053)

Components:
HAP1 (Heme-responsive zinc finger transcription factor HAP1, UniProt P0CE41), 2 copies
SSA1 (Heat shock protein SSA1, UniProt P10591), 3 copies
YDJ1 (Mitochondrial protein import protein MAS5, UniProt P25491), 1 copy
SRO9 (RNA-binding protein SRO9, UniProt P25567), 5 copies

Evidence: biological system reconstruction evidence based on inference from background scientific knowledge used in manual assertion (ECO:0005547)